N-acetyl-D-galactosaminate (cpd39820) in ModelSEED biochemistry

formula C8H14NO7, charge -1; SMILES CC(=O)N[C@@H](C(=O)[O-])[C@@H](O)[C@@H](O)[C@H](O)CO; InChIKey LZKNVSNNPRQZJB-MVIOUDGNSA-M

Synonyms: Nacetyl-D-galactosaminic acid

MetaCyc CPD-24934; ChEBI 28655

Formed in:
- H2O + O2 + N-acetyl-D-galactosamine => H2O2 + H+ + N-acetyl-D-galactosaminate (rxn56726)
- H2O + N-acetyl-D-galactosamino-1,5-lactone <=> H+ + N-acetyl-D-galactosaminate (rxn56728)